Zeatin + UDP-glucose <=> trans-Zeatin-7-beta-D-glucoside + UDP
KEGG reaction R08075

## Equation
Zeatin + UDP-glucose <=> trans-Zeatin-7-beta-D-glucoside + UDP

## Compounds
* UDP (C00015, C9H14N2O12P2)
* UDP-glucose (C00029, C15H24N2O17P2)
* Zeatin (C00371, C10H13N5O)
* trans-Zeatin-7-beta-D-glucoside (C16443, C16H23N5O6)

## Substrate-product pairs
* UDP / UDP-glucose (RC00005)
* Zeatin / trans-Zeatin-7-beta-D-glucoside (RC00122)

## Pathways
* Zeatin biosynthesis (map00908)
* Biosynthesis of secondary metabolites (map01110)

## Enzymes
* (EC 2.4.1.-)

## Orthologs
* cytokinin-N-glucosyltransferase (UGT76C1_2, K13493): Arabidopsis UGT76C2, UGT76C1
